Regulon: PaaR regulon
Species: Arthrobacter sp. FB24
Database: RegPrecise 3
Biological process: Phenylacetic acid degradation
Effector: Phenylacetyl-CoA
Regulator family: TetR
Regulator locus tag: Arth_3248
Regulog: PaaR - Micrococcineae
Regulator type: Transcription factor
Regulation mode: repressor
Size: 15 genes in 7 operons
Method: comparative genomics reconstruction; positions are relative to the first gene's start codon

Regulated operons:
- paaT. Site: ACTGACCGTTCGATCGGTAATT at -87 (score 5.7). Genes: paaT (Arth_2568): Predicted phylacetic acid transporter PaaT.
- paaY. Sites: CATTACTGACCGTCCGTTCGGT at -132 (score 4.6); ACTGACCGTCCGTTCGGTAATA at -128 (score 5.6). Genes: paaY (Arth_3256): putative thioesterase family domain protein.
- paaA-paaB-paaC-paaD-paaE-paaG. Site: CCTGAACGAACGGTCGGTAATT at -49 (score 5.6). Genes: paaA (Arth_3218): Phenylacetate-CoA oxygenase, PaaA subunit; paaB (Arth_3217): Phenylacetate-CoA oxygenase, PaaB subunit; paaC (Arth_3216): Phenylacetate-CoA oxygenase, PaaC subunit; paaD (Arth_3215): Phenylacetate-CoA oxygenase, PaaD subunit; paaE (Arth_3214): Probable phenylacetic acid degradation NADH oxidoreductase paaE (EC 1.-.-.-); paaG (Arth_3213): Enoyl-CoA hydratase (EC 4.2.1.17).
- paaJ-paaF-paaH. Site: ATAGAACGAACGGTCGGTAAAT at -83 (score 5.1). Genes: paaJ (Arth_3268): Beta-ketoadipyl CoA thiolase (EC 2.3.1.-); paaF (Arth_3267): Enoyl-CoA hydratase (EC 4.2.1.17); paaH (Arth_3266): 3-hydroxybutyryl-CoA dehydrogenase (EC 1.1.1.157).
- paaR. Site: ATTGACCGAACGTTCATGAGAA at -32 (score 4.4). Genes: paaR (Arth_3248): transcriptional regulator, TetR family.
- paaI-paaK. Site: ACCTAATGAACATTCGGTAAAT at -42 (score 5.1). Genes: paaI (Arth_3246): Phenylacetic acid degradation protein PaaI, thioesterase; paaK (Arth_3247): Phenylacetate-coenzyme A ligase (EC 6.2.1.30).
- paaZ. Site: TATTACCGAACGGACGGTCAGT at -72 (score 5.6). Genes: paaZ (Arth_3255): Aldehyde dehydrogenase (EC 1.2.1.3), PaaZ.
